Pathway figure: Integrated schematic of glycolysis, mitochondrial metabolism, and lipid pathways in NSCLC cells
Paper: Metabolic reprogramming and therapeutic targeting in non-small cell lung cancer: emerging insights beyond the Warburg effect. Hong Cai, et al. Front Oncol. 2025;15(NA). PMC12133740, F1
Possible Homo sapiens genes, matched automatically to the figure's text: LDHA, HK2, MPC1, CPT1A, FASN

Caption: Integrated schematic of glycolysis, mitochondrial metabolism, and lipid pathways in NSCLC cells. This figure summarizes key metabolic processes in NSCLC cells, illustrating the interplay and compensatory mechanisms between glycolysis and OXPHOS, as well as the integration of lipid metabolism. Glucose is metabolized through glycolysis to produce pyruvate, which enters mitochondria to fuel the TCA cycle and OXPHOS for ATP production. Under certain conditions, pyruvate is diverted to lactate via LDHA. Glutamine contributes to TCA cycle intermediates through glutaminolysis, supporting biosynthesis and redox balance. Fatty acid metabolism is also reprogrammed in NSCLC: fatty acid synthesis, driven by enzymes such as ACC and FASN, converts citrate and acetyl-CoA into lipids, while FAO via CPT1a provides additional acetyl-CoA for mitochondrial respiration. Together, these interconnected pathways reflect the metabolic flexibility and adaptability of NSCLC cells in response to environmental and therapeutic pressures
